Candidate Homo sapiens genes, from OCR of the figure and alias matching: STX4, PML, PDGFRA, FUT2, SHH, FGF17, ETS2, KDR, TMED10, GRB2, FGFR2, TSC2, FGFR4, YKT6, RPN1, TRAPPC6A, VAMP7, COG2, TRA

Caption: Ras signaling cross-talk protein transport. The cross regulatory interactions between the components of Ras (represented by diamond shape and in pink color) and intracellular pathways represented by oval shape and in red color. Constituent genes of Ras pathway such as CSF1R, PDGFRA, FGF17, FGFR2, FGFR4, RAP1A, GRB2 and KDR are either regulated by the components of intracellular protein transport or they also regulate each other variably. Some of the components of Ras pathway such as KDR, FGFR4, FGFR2 are also involved in intracellular protein transport mechanism. The edges with arrow signs represent the four fold increase in the expression of target/effected genes, while edges with dot represent the four fold down-regulation
Paper: An integrated approach to infer cross-talks between intracellular protein transport and signaling pathways. Kumar Parijat Tripathi, et al. BMC Bioinformatics. 2018;19(Suppl 2):58. PMC5850946, F7
Pathway figure: Ras signaling cross-talk protein transport
